chst11 (ZFIN:ZDB-GENE-040315-1)
GO-CAM causal activity model. Organism: Danio rerio.

Annotated activities:
- chst11 has chondroitin 4-sulfotransferase activity [direct assay: PMID 19125692]
- chst11 acts causally upstream of or within motor neuron axon guidance [mutant phenotype: PMID 19125692]
- chst11 acts causally upstream of or within muscle organ development [mutant phenotype: PMID 19125692]
- chst11 acts causally upstream of or within chondroitin sulfate proteoglycan biosynthetic process [mutant phenotype: PMID 19125692]